One subsystem of rhto, a genome-scale metabolic model of Rhodotorula toruloides: 49 reactions and 42 genes.

1. 4-hydroxy-L-threonine synthase, EC 4.2.3.1
   4-(phosphonooxy)-L-threonine + H2O => 4-hydroxy-L-threonine + phosphate  (cytoplasm)
   Genes: RHTO_03928
   Note: Included by getModelFromHomology

2. aspartate kinase, EC 2.7.2.4
   ATP + L-aspartate => 4-phospho-L-aspartate + ADP  (cytoplasm)
   Genes: RHTO_08097
   Note: Included by getModelFromHomology

3. aspartate-semialdehyde dehydrogenase, EC 1.2.1.11
   4-phospho-L-aspartate + H+ + NADPH => L-aspartate 4-semialdehyde + NADP(+) + phosphate  (cytoplasm)
   Genes: RHTO_06811
   Note: Included by getModelFromHomology

4. homoserine dehydrogenase (NADH), EC 1.1.1.3
   H+ + L-aspartate 4-semialdehyde + NADH => L-homoserine + NAD  (cytoplasm)
   Genes: RHTO_05602 or RHTO_05802
   Note: Included by getModelFromHomology

5. homoserine kinase, EC 2.7.1.39
   ATP + L-homoserine => ADP + H+ + O-phospho-L-homoserine  (cytoplasm)
   Genes: RHTO_02013
   Note: Included by getModelFromHomology

6. threonine synthase, EC 4.2.3.1
   H2O + O-phospho-L-homoserine => L-threonine + phosphate  (cytoplasm)
   Genes: RHTO_03928
   Note: Included by getModelFromHomology

7. L-threonine deaminase, EC 4.3.1.17, 4.3.1.19
   L-threonine => 2-oxobutanoate + ammonium  (cytoplasm)
   Genes: RHTO_04169
   Note: Included by getModelFromHomology

8. threonine aldolase, EC 4.1.2.48
   L-threonine => acetaldehyde + L-glycine  (cytoplasm)
   Genes: RHTO_04175 or RHTO_05159
   Note: Included by getModelFromHomology

9. glycine hydroxymethyltransferase, EC 2.1.2.1
   L-serine + THF <=> 5,10-methylenetetrahydrofolate + H2O + L-glycine  (cytoplasm)
   Genes: RHTO_04131
   Note: Included by getModelFromHomology

10. L-Serine:glyoxylate aminotransferase, EC 2.6.1.45
   glyoxylate + L-serine <=> hydroxypyruvate + L-glycine  (cytoplasm)
   Genes: RHTO_05191
   Note: Included by getModelFromHomology

11. L-Serine:pyruvate aminotransferase, EC 2.6.1.51
   L-serine + pyruvate <=> hydroxypyruvate + L-alanine  (cytoplasm)
   Genes: RHTO_05191
   Note: Included by getModelFromHomology

12. alanine glyoxylate aminotransferase, EC 2.6.1.44
   glyoxylate + L-alanine => L-glycine + pyruvate  (cytoplasm)
   Genes: RHTO_05191
   Note: Included by getModelFromHomology

13. homoserine dehydrogenase (NADP), EC 1.1.1.3
   H+ + L-aspartate 4-semialdehyde + NADPH => L-homoserine + NADP(+)  (cytoplasm)
   Genes: RHTO_05602 or RHTO_05802
   Note: Included by getModelFromHomology

14. L-allo-threonine dehydrogenase, EC 1.1.1.381
   L-allothreonine + NADP(+) <=> H+ + L-2-amino-3-oxobutanoate + NADPH  (cytoplasm)
   Genes: RHTO_03444 or RHTO_06919
   Note: Included by getModelFromHomology

15. L-serine dehydrogenase, EC 1.1.1.381
   L-serine + NADP(+) => H+ + L-alpha-formylglycine + NADPH  (cytoplasm)
   Genes: RHTO_03444 or RHTO_06919
   Note: Included by getModelFromHomology

16. diphosphoglyceromutase, EC 5.4.2.11
   1,3-bisphospho-D-glycerate <=> 2,3-bisphospho-D-glyceric acid + H+  (cytoplasm)
   Genes: RHTO_04793 or RHTO_07773
   Note: Included by getModelFromHomology

17. glycine hydroxymethyltransferase, EC 2.1.2.1
   L-serine + THF <=> 5,10-methylenetetrahydrofolate + H2O + L-glycine  (mitochondrion)
   Genes: RHTO_04131
   Note: Included by getModelFromHomology

18. 5-aminolevulinate synthase, EC 2.3.1.37
   H+ + L-glycine + succinyl-CoA => 5-aminolevulinate + CO2 + CoA  (mitochondrion)
   Genes: RHTO_02047
   Note: Included by getModelFromHomology

19. glycine cleavage system, EC 1.4.4.2, 1.8.1.4, 2.1.2.10
   L-glycine + NAD + THF => 5,10-methylenetetrahydrofolate + ammonium + CO2 + NADH  (mitochondrion)
   Genes: RHTO_02808 and RHTO_01709 and RHTO_07893 and RHTO_06925
   Note: Included by getModelFromHomology

20. glycine-cleavage complex (lipoamide), EC 1.4.4.2, 1.8.1.4, 2.1.2.10
   H+ + L-glycine + lipoamide => CO2 + S(8)-aminomethyldihydrolipoamide  (mitochondrion)
   Genes: RHTO_02808 and RHTO_01709 and RHTO_07893 and RHTO_06925
   Note: Included by getModelFromHomology

21. glycine-cleavage system (lipoamide), EC 1.4.4.2, 1.8.1.4, 2.1.2.10
   S(8)-aminomethyldihydrolipoamide + THF => 5,10-methylenetetrahydrofolate + ammonium + dihydrolipoamide  (mitochondrion)
   Genes: RHTO_02808 and RHTO_01709 and RHTO_07893 and RHTO_06925
   Note: Included by getModelFromHomology

22. glycine-cleavage complex (lipoamide), EC 1.2.4.2, 1.4.4.2, 1.8.1.4, 2.1.2.10, 2.3.1.61
   dihydrolipoamide + NAD => H+ + lipoamide + NADH  (mitochondrion)
   Genes: (RHTO_02312 and RHTO_07893 and RHTO_04225) or (RHTO_02312 and RHTO_07893 and RHTO_07860) or (RHTO_02808 and RHTO_01709 and RHTO_07893 and RHTO_06925) or RHTO_07860
   Note: Included by getModelFromHomology

23. oxoglutarate dehydrogenase (lipoamide), EC 1.2.4.2, 1.8.1.4, 2.3.1.61
   2-oxoglutarate + H+ + lipoamide => CO2 + S(8)-succinyldihydrolipoamide  (mitochondrion)
   Genes: (RHTO_02312 and RHTO_07893 and RHTO_04225) or (RHTO_02312 and RHTO_07893 and RHTO_07860) or RHTO_07860
   Note: Included by getModelFromHomology

24. oxoglutarate dehydrogenase (dihydrolipoamide S-succinyltransferase), EC 1.2.4.2, 1.8.1.4, 2.3.1.61
   CoA + S(8)-succinyldihydrolipoamide => dihydrolipoamide + succinyl-CoA  (mitochondrion)
   Genes: (RHTO_02312 and RHTO_07893 and RHTO_04225) or (RHTO_02312 and RHTO_07893 and RHTO_07860) or RHTO_07860
   Note: Included by getModelFromHomology

25. glycine-cleavage complex (lipoylprotein), EC 1.4.4.2, 1.8.1.4, 2.1.2.10
   H+ + L-glycine + lipoylprotein => CO2 + S(8)-aminomethyldihydrolipoylprotein  (mitochondrion)
   Genes: RHTO_02808 and RHTO_01709 and RHTO_07893 and RHTO_06925
   Note: Included by getModelFromHomology

26. glycine-cleavage complex (lipoylprotein), EC 1.4.4.2, 1.8.1.4, 2.1.2.10
   S(8)-aminomethyldihydrolipoylprotein + THF => 5,10-methylenetetrahydrofolate + ammonium + dihydrolipoylprotein  (mitochondrion)
   Genes: RHTO_02808 and RHTO_01709 and RHTO_07893 and RHTO_06925
   Note: Included by getModelFromHomology

27. glycine-cleavage complex (lipoylprotein), EC 1.4.4.2, 1.8.1.4, 2.1.2.10
   dihydrolipoylprotein + NAD => H+ + lipoylprotein + NADH  (mitochondrion)
   Genes: RHTO_02808 and RHTO_01709 and RHTO_07893 and RHTO_06925
   Note: Included by getModelFromHomology

28. L-allo-threonine aldolase, EC 4.1.2.48
   L-allothreonine => acetaldehyde + L-glycine  (cytoplasm)
   Genes: RHTO_04175 or RHTO_05159
   Note: Included by getModelFromHomology

29. L-threonine deaminase, EC 4.3.1.19
   L-threonine => 2-oxobutanoate + ammonium  (mitochondrion)
   Genes: RHTO_06004
   Note: Included by getModelFromHomology

30. phosphoglycerate dehydrogenase, EC 1.1.1.399, 1.1.1.95
   3-phosphonato-D-glycerate(3-) + NAD => 3-phospho-hydroxypyruvate + H+ + NADH  (cytoplasm)
   Genes: RHTO_00279 or RHTO_07093
   Note: Included by getModelFromHomology

31. phosphoserine transaminase, EC 2.6.1.52
   3-phospho-hydroxypyruvate + L-glutamate => 2-oxoglutarate + 3-phospho-serine  (cytoplasm)
   Genes: RHTO_03027
   Note: Included by getModelFromHomology

32. phosphoserine phosphatase (L-serine), EC 3.1.3.3
   3-phospho-serine + H2O => L-serine + phosphate  (cytoplasm)
   Genes: RHTO_03868
   Note: Identified from homology, manual curation

33. cystathionine beta-synthase, EC 4.2.1.22
   L-homocysteine + L-serine => H2O + L-cystathionine  (cytoplasm)
   Genes: RHTO_00024
   Note: Included by getModelFromHomology

34. cystathionine g-lyase, EC 4.4.1.1
   H2O + L-cystathionine => 2-oxobutanoate + ammonium + L-cysteine  (cytoplasm)
   Genes: RHTO_01498 or RHTO_02122
   Note: Included by getModelFromHomology

35. O-succinylhomoserine lyase (L-cysteine), EC 4.4.1.1
   L-cysteine + O-succinyl-L-homoserine <=> H+ + L-cystathionine + succinate  (cytoplasm)
   Genes: RHTO_00815 or RHTO_01498 or RHTO_02122
   Note: Included by getModelFromHomology

36. L-serine deaminase, EC 4.3.1.17, 4.3.1.19
   L-serine => ammonium + pyruvate  (cytoplasm)
   Genes: RHTO_04169
   Note: Included by getModelFromHomology

37. tryptophan synthase (indoleglycerol phosphate), EC 4.2.1.20
   1-C-(indol-3-yl)glycerol 3-phosphate + L-serine => glyceraldehyde 3-phosphate + H2O + L-tryptophan  (cytoplasm)
   Genes: RHTO_04213 or RHTO_04214
   Note: Included by getModelFromHomology

38. phosphoglycerate mutase, EC 5.4.2.11
   3-phosphonato-D-glycerate(3-) <=> 2-phospho-D-glyceric acid  (cytoplasm)
   Genes: RHTO_04793 or RHTO_07535 or RHTO_07773
   Note: Included by getModelFromHomology

39. pyruvate dehydrogenase, EC 1.2.4.1, 1.8.1.4, 2.3.1.12
   CoA + NAD + pyruvate => acetyl-CoA + CO2 + NADH  (mitochondrion)
   Genes: (RHTO_07250 and RHTO_01852 and RHTO_07893 and RHTO_01754 and RHTO_03543) or RHTO_03059
   Note: Included by getModelFromHomology

40. tetrahydrofolate aminomethyltransferase, EC 1.4.4.2, 1.8.1.4, 2.1.2.10
   5,10-methenyl-THF + H2O => 5-formyltetrahydrofolic acid + H+  (mitochondrion)
   Genes: RHTO_02808 and RHTO_01709 and RHTO_07893 and RHTO_06925
   Note: Included by getModelFromHomology

41. sedoheptulose bisphosphatase, EC 3.1.3.37
   sedoheptulose 1,7-bisphosphate => phosphate + sedoheptulose 7-phosphate  (cytoplasm)
   Genes: RHTO_05036
   Note: Included by getModelFromHomology

42. PS synthase (1-16:0, 2-16:1), ER membrane, EC 2.7.8.8
   CDP-diacylglycerol (1-16:0, 2-16:1) + L-serine => H+ + CMP + phosphatidyl-L-serine (1-16:0, 2-16:1)  (endoplasmic reticulum membrane)
   Genes: RHTO_00574
   Note: Included by getModelFromHomology

43. PS synthase (1-16:1, 2-16:1), ER membrane, EC 2.7.8.8
   CDP-diacylglycerol (1-16:1, 2-16:1) + L-serine => H+ + CMP + phosphatidyl-L-serine (1-16:1, 2-16:1)  (endoplasmic reticulum membrane)
   Genes: RHTO_00574
   Note: Included by getModelFromHomology

44. PS synthase (1-18:0, 2-16:1), ER membrane, EC 2.7.8.8
   CDP-diacylglycerol (1-18:0, 2-16:1) + L-serine => H+ + CMP + phosphatidyl-L-serine (1-18:0, 2-16:1)  (endoplasmic reticulum membrane)
   Genes: RHTO_00574
   Note: Included by getModelFromHomology

45. PS synthase (1-18:1, 2-16:1), ER membrane, EC 2.7.8.8
   CDP-diacylglycerol (1-18:1, 2-16:1) + L-serine => H+ + CMP + phosphatidyl-L-serine (1-18:1, 2-16:1)  (endoplasmic reticulum membrane)
   Genes: RHTO_00574
   Note: Included by getModelFromHomology

46. PS synthase (1-16:0, 2-18:1), ER membrane, EC 2.7.8.8
   CDP-diacylglycerol (1-16:0, 2-18:1) + L-serine => H+ + CMP + phosphatidyl-L-serine (1-16:0, 2-18:1)  (endoplasmic reticulum membrane)
   Genes: RHTO_00574
   Note: Included by getModelFromHomology

47. PS synthase (1-16:1, 2-18:1), ER membrane, EC 2.7.8.8
   CDP-diacylglycerol (1-16:1, 2-18:1) + L-serine => H+ + CMP + phosphatidyl-L-serine (1-16:1, 2-18:1)  (endoplasmic reticulum membrane)
   Genes: RHTO_00574
   Note: Included by getModelFromHomology

48. PS synthase (1-18:0, 2-18:1), ER membrane, EC 2.7.8.8
   CDP-diacylglycerol (1-18:0, 2-18:1) + L-serine => H+ + CMP + phosphatidyl-L-serine (1-18:0, 2-18:1)  (endoplasmic reticulum membrane)
   Genes: RHTO_00574
   Note: Included by getModelFromHomology

49. PS synthase (1-18:1, 2-18:1), ER membrane, EC 2.7.8.8
   CDP-diacylglycerol (1-18:1, 2-18:1) + L-serine => H+ + CMP + phosphatidyl-L-serine (1-18:1, 2-18:1)  (endoplasmic reticulum membrane)
   Genes: RHTO_00574
   Note: Included by getModelFromHomology

Subsystem: Glycine, serine and threonine metabolism